MNXR184752: tripeptidyl-peptidase I

Reaction: Peptides-holder + H(+) + TRIPEPTIDES = Tripeptidyl-Peptidase-I-Substrates + H2O
Mass and charge balanced.
Compounds:
- Peptides-holder (MNXM1091371; seedM:cpd36163), C2H3NO2*2, charge 0, SMILES [*][NH2+][C@@H]([*])C(=O)[O-]
- H(+) (MNXM1; mnx:PROTON), H, charge 1, SMILES [H+]
- TRIPEPTIDES (MNXM733320; seedM:cpd28237), C6H8N3O4*3, charge 0, SMILES [*][C@H]([NH3+])C(=O)N[C@@H]([*])C(=O)N[C@@H]([*])C(=O)[O-]
- Tripeptidyl-Peptidase-I-Substrates (MNXM1091388; seedM:cpd36323), C8H10N4O5*5, charge 1, SMILES [*]OC(=O)[C@H]([*])NC(=O)[C@H]([*])NC(=O)[C@H]([*])NC(=O)[C@H]([*])[NH3+]
- H2O (WATER; mnx:WATER), H2O, charge 0, SMILES [H]O[H]
EC numbers: 3.4.14.9 (tripeptidyl-peptidase I)

The same reaction in each source database:
- ModelSEED rxn42690: H2O + Tripeptidyl-Peptidase-I-Substrates = H+ + TRIPEPTIDES + Peptides-holder
